Reaction: 2 H(+) (MNXM1) + O2 (MNXM735438) + 2 pyrroloquinoline quinol (MNXM765) = 2 pyrroloquinoline quinone (MNXM601) + 2 H2O (WATER)
Mass and charge balanced.
Compounds:
- H(+) (MNXM1; mnx:PROTON), H, charge 1, SMILES [H+]
- O2 (MNXM735438; chebi:15379), O2, charge 0, SMILES O=O
- pyrroloquinoline quinol (MNXM765; chebi:77660), C14H4N2O8, charge -4, SMILES O=C([O-])C1=CC2=C(O)C([O-])=C3N=C(C(=O)[O-])C=C(C(=O)[O-])C3=C2N1
- pyrroloquinoline quinone (MNXM601; chebi:58442), C14H3N2O8, charge -3, SMILES O=C([O-])C1=CC2=C(N1)C1=C(N=C(C(=O)[O-])C=C1C(=O)[O-])C(=O)C2=O
- H2O (WATER; mnx:WATER), H2O, charge 0, SMILES [H]O[H]

The same reaction in each source database:
- ModelSEED: O2 + 2 PQQH2 = 2 H2O + 2 Pyrroloquinoline-quinone

Names: PQQ recharge using O2
EC numbers: 1.3.3.-
Source identifiers: ModelSEED rxn11945
MetaNetX MNXR136767
